A lipid-related gene of Danio rerio (LIPID MAPS Proteome Database).

Catalytic Activity: Palmitoyl-CoA + [protein]-L-cysteine = [protein]-S-palmitoyl-L-cysteine + CoA.
Similarity: Belongs to the DHHC palmitoyltransferase family.
Similarity: Contains 1 DHHC-type zinc finger.
Similarity: Contains DHHC-type zinc finger.
GO function: protein-cysteine S-palmitoyltransferase activity (IEA); zinc ion binding (IEA)
GO component: integral component of membrane (IEA)
Domains: Zinc finger, DHHC-type, palmitoyltransferase

The entry described above is zdhhc20a, zinc finger, DHHC-type containing 20a (Danio rerio).